AMP biosynthesis via salvage pathway in Chlamydia trachomatis serovar A (strain ATCC VR-571B / DSM 19440 / HAR-13)

Class: Purine metabolism

Sub-pathway: AMP from ADP
Step 1 of 1: Adenylate kinase, gene adk (CTA_0135), UniProt Q3KMP1, EC 2.7.4.3
  AMP + ATP = 2 ADP [RHEA:12973]
  Location: Cytoplasm
  Evidence for the pathway: by sequence model
